ATP6V0CP1 (Homo sapiens): relations recorded in Comparative Toxicogenomics Database

ATP6V0CP1 is affected by Resveratrol [PMID 23557933].